Organism: Streptomyces virginiae (Streptomyces cinnamonensis)

Member: Valine dehydrogenase, gene vdh, UniProt Q53872, EC 1.4.1.23
  L-valine + NAD(+) + H2O = 3-methyl-2-oxobutanoate + NH4(+) + NADH + H(+) [RHEA:30763]
  Location: Cytoplasm
  Evidence for the pathway: by similarity

Pathway: L-valine degradation (amino-acid degradation) in Streptomyces virginiae (Streptomyces cinnamonensis).
